Pathway: 7-cyano-7-deazaguanine biosynthesis
Organism: Prochlorococcus marinus (strain NATL1A)

Class: Purine metabolism

Member: 7-cyano-7-deazaguanine synthase, gene queC (NATL1_21651), UniProt A2C5G1, EC 6.3.4.20
  7-carboxy-7-carbaguanine + NH4(+) + 2 ATP => 7-cyano-7-carbaguanine + 2 AMP + 2 diphosphate + 2 H(+) [RHEA:27982]
  7-carboxy-7-carbaguanine + ATP + H(+) => 7-carboxyadenylyl-7-carbaguanine + diphosphate [RHEA:85175]
  7-carboxyadenylyl-7-carbaguanine + NH4(+) => 7-amido-7-carbaguanine + AMP + 2 H(+) [RHEA:85179]
  7-amido-7-carbaguanine + ATP => 7-iminomethyladenylyl-7-carbaguanine + diphosphate [RHEA:85183]
  7-iminomethyladenylyl-7-carbaguanine => 7-cyano-7-carbaguanine + AMP + H(+) [RHEA:85187]
  Cofactors: Zn(2+)
  Function: Catalyzes the ATP-dependent conversion of 7-carboxy-7-deazaguanine (CDG) to 7-cyano-7-deazaguanine (preQ(0)).
  Evidence for the pathway: by sequence model
